Automatic matches of the figure's words to Homo sapiens gene names (unchecked): MTOR, TNF, IL6, BCL2, BAX, MMP9, JUN, CTNNB1, CDK2

Caption: Ṭhe extract of P. grandiflorus inhibits cancers (such as Gallbladder cancer, Hepatocellular cancer, Gastric cancer, Lung cancer) through multiple signaling pathways (by Figdraw, http://www.figdraw.com/)
Paper: Platycodon grandiflorum, as a medicinal and food homologous plant: a comprehensive review of anti-tumor components, mechanisms, modern applications, and preventive healthcare. Wenjing Liu, et al. Front Nutr. 2025;12(NA). PMC12599880, F4
Pathway figure: Ṭhe extract of P
